SLC4A4 (solute carrier family 4, sodium bicarbonate cotransporter, member 4)
Signalling relations curated in SPIKE. Organism: Homo sapiens.

- Interacts with: SREBF2 (Y2H) [PMID 20936779]